Pathway: glycogen biosynthesis
Organism: Francisella tularensis subsp. mediasiatica (strain FSC147)

Class: Glycan biosynthesis

Member: Glycogen synthase, gene glgA (FTM_0572), UniProt B2SFN0, EC 2.4.1.21
  [(1->4)-alpha-D-glucosyl](n) + ADP-alpha-D-glucose = [(1->4)-alpha-D-glucosyl](n+1) + ADP + H(+) [RHEA:18189]
  Evidence for the pathway: by sequence model
Member: 1,4-alpha-glucan branching enzyme GlgB, gene glgB (FTM_0569), UniProt B2SFM7, EC 2.4.1.18
  Transfers a segment of a (1->4)-alpha-D-glucan chain to a primary hydroxy group in a similar glucan chain.
  Evidence for the pathway: by sequence model
Member: Glucose-1-phosphate adenylyltransferase, gene glgC (FTM_0571), UniProt B2SFM9, EC 2.7.7.27
  alpha-D-glucose 1-phosphate + ATP + H(+) = ADP-alpha-D-glucose + diphosphate [RHEA:12120]
  Function: Involved in the biosynthesis of ADP-glucose, a building block required for the elongation reactions to produce glycogen. Catalyzes the reaction between ATP and alpha-D-glucose 1-phosphate (G1P) to produce pyrophosphate and ADP-Glc.
  Evidence for the pathway: by sequence model
